Organism: Homo sapiens
Source: CORUM
Cell line: HEK 293T cells
Purification: coimmunoprecipitation
Reference: PMID 15782130

Subunits (3):
- BARD1 (BRCA1 associated RING domain 1): BRCA1-associated RING domain protein 1
- TP53 (tumor protein p53): Cellular tumor antigen p53
- XRCC6 (X-ray repair cross complementing 6): X-ray repair cross-complementing protein 6

Complex: P53-BARD1-KU70 complex
The authors suggest that BARD1 facilitates the phosphorylation of p53 by binding to p53 and Ku-70, the subunit of DNA-PK, and that this is sufficient and required for apoptosis induction.
Functions: apoptotic process; regulation of phosphorylation
